A drug

[Properties]
Formula: C6H12O5
Exact mass: 164.0685
Mol weight: 164.16

[Efficacy]
Supplement (fucose)

Name of this drug: Elfucose (USAN)
KEGG drug D12571
Also called: L-Fucose

[Comment]
Treatment of Leukocyte adhesion deficiency type II (LAD II)
Same as: C01019

[Cross-references]
CAS: 2438-80-4
PubChem: 497620984
PDB-CCD: FUC[PDBj] FUL[PDBj]
